MNXR152610: 3-Hydroxyacyl ACP:CoA Transacylase

Reaction: (3R)-hydroxytetradecanoyl-CoA (MNXM162724) + ACP (MNXM740696) = CoA (MNXM727276) + (3R)-3-Hydroxytetradecanoyl-[acyl-carrier protein] (MNXM728567)
Not balanced or not checked.
Compounds:
- (3R)-hydroxytetradecanoyl-CoA (MNXM162724; chebi:74277), C35H58N7O18P3S, charge -4, SMILES CCCCCCCCCCC[C@@H](O)CC(=O)SCCNC(=O)CCNC(=O)[C@H](O)C(C)(C)COP(=O)([O-])OP(=O)([O-])OC[C@H]1O[C@@H](N2C=NC3=C2N=CN=C3N)[C@H](O)[C@@H]1OP(=O)([O-])[O-]
- ACP (MNXM740696; seedM:cpd11493)
- CoA (MNXM727276; chebi:57287), C21H32N7O16P3S, charge -4, SMILES CC(C)(COP(=O)([O-])OP(=O)([O-])OC[C@H]1O[C@@H](N2C=NC3=C2N=CN=C3N)[C@H](O)[C@@H]1OP(=O)([O-])[O-])[C@@H](O)C(=O)NCCC(=O)NCCS
- (3R)-3-Hydroxytetradecanoyl-[acyl-carrier protein] (MNXM728567; keggC:C04688), C14H27O2S*, charge 0, SMILES [*]SC(=O)C[C@H](O)CCCCCCCCCCC

The same reaction in each source database:
- ModelSEED rxn12755 (3-Hydroxyacyl ACP:CoA Transacylase; 3HAACOAT140): CoA + H+ + HMA = ACP + (R)-3-hydroxytetradecanoyl-coa
